MNXR163683: icosenoyl-CoA,ferrocytochrome-b5:oxygen oxidoreductase (8,9 cis-dehydrogenating)

Reaction: (11Z)-eicosenoyl-CoA + 2 Ferrocytochrome b5 + O2 = (8Z,11Z)-eicosadienoyl-CoA + 2 Ferricytochrome b5 + 2 H2O
Not balanced or not checked.
EC numbers: 1.14.19.3 (acyl-CoA 6-desaturase)

The same reaction in each source database:
- KEGG R12168 (icosenoyl-CoA,ferrocytochrome-b5:oxygen oxidoreductase (8,9 cis-dehydrogenating)): Icosenoyl-CoA + 2 Ferrocytochrome b5 + Oxygen + 2 H+ <=> (8Z,11Z)-Icosadienoyl-CoA + 2 Ferricytochrome b5 + 2 H2O
